ARD1 (SGD:S000001055)
GO-CAM causal activity model. Organism: Saccharomyces cerevisiae S288C.

Annotated activities:
- ARD1 acts in N-terminal protein amino acid acetylation [direct assay: PMID 2551674]
- ARD1 acts in N-terminal protein amino acid propionylation [mutant phenotype: PMID 23043182]
Other statements:
- ARD1 (contributes to protein-N-terminal amino-acid acetyltransferase activity) [direct assay: PMID 2551674]
- ARD1 (part of NatA complex) [direct assay: PMID 14517307]